# MON2
Organism: Homo sapiens

Complexes listed under this subunit:
1. Dop1p/Mon2p complex: DOP1A, MON2, DOP1B [Compleat; PMID 16301316]